Caption: There are two pathways underlying glutamate toxicity mechanism integrated in parallel in neurons; receptor-mediated excitotoxicity pathway and nonreceptor-mediated oxidative stress pathway. Increases of intracellular Ca2+ and ROS are triggering events in mitochondrial (mt) dysfunction and neuronal cell death against glutamate toxicity. Glutamate-induced intracellular Ca2+ increase is evoked mainly through NMDAR and G protein-coupled mGluR. Intracellular glutamate-induced ROS generation is induced through NOX and cystine/glutamate antiporters in the initial state. DEK exerted neuroprotective activities against glutamate toxicity through direct ROS scavenging and activation of the Nrf-2/HO-1 pathway as a cellular anti-oxidant defense system in this study. Reference numbers are shown in the known signaling pathways. NMDAR, N-methyl-D-aspartate receptors; mGluR, metabotropic glutamate receptors; NADPH, nicotinamide adenine dinuclelotide phosphate; NOX, NADPH oxidase; GSH, glutathione; ROS, reactive oxygen species; DEK, dieckol; Nrf2, nuclear factor-like 2; HO-1, heme oxygenase-1; ΔΨm, mitochondrial membrane potential; ATP, adenine triphosphate; MMP, mitochondrial membrane permeabilization.
Paper: Neuroprotective mechanisms of dieckol against glutamate toxicity through reactive oxygen species scavenging and nuclear factor-like 2/heme oxygenase-1 pathway. Yanji Cui, et al. Korean J Physiol Pharmacol. 2019 Mar;23(2):121-130. PMC6384196, F6
Pathway figure: Neuroprotective mechanisms of dieckol against glutamate toxicity through reactive oxygen species scavenging and nuclear factor-like 2/heme oxygenase-1 pathway
